superpathway of geranylgeranyl diphosphate biosynthesis II (via MEP)

18 reactions in ModelSEED biochemistry, ordered through shared intermediates.

1. CTP: 2-C-Methyl-D-erythritol 4-phosphate cytidylyltransferase (rxn03907): CTP + H+ + 2-C-methyl-D-erythritol4-phosphate <=> PPi + 4--cytidine5-diphospho-2-C-methyl-D-erythritol. EC 2.7.7.60; dG'0 -3.0 +/- 0.5 kcal/mol (eQuilibrator)
2. ATP:4-(Cytidine 5'-diphospho)-2-C-methyl-D-erythritol 2-phosphotransferase (rxn03908): ATP + 4--cytidine5-diphospho-2-C-methyl-D-erythritol <=> ADP + H+ + 2-phospho-4--cytidine5-diphospho-2-C-methyl-D-erythritol. EC 2.7.1.148
3. 1-Deoxy-D-xylulose-5-phosphate pyruvate-lyase (carboxylating) (rxn03909): Pyruvate + H+ + Glyceraldehyde3-phosphate <=> CO2 + 1-deoxy-D-xylulose5-phosphate. EC 2.2.1.7; dG'0 -8.1 +/- 1.3 kcal/mol (Group contribution)
4. 1-Deoxy-D-xylulose-5-phosphate isomeroreductase (rxn03958): NADP + 2-C-methyl-D-erythritol4-phosphate <=> NADPH + H+ + 1-deoxy-D-xylulose5-phosphate. EC 1.1.1.267; dG'0 7.2 +/- 0.4 kcal/mol (eQuilibrator)
5. Isopentenyl-diphosphate delta3-delta2-isomerase (rxn00830): Isopentenyldiphosphate <=> DMAPP. EC 5.3.3.2; dG'0 -1.2 +/- 0.0 kcal/mol (openTECR)
6. GPPSYN-RXN (rxn01213): Isopentenyldiphosphate + DMAPP => PPi + Geranyldiphosphate. EC 2.5.1.1
7. Geranyl-diphosphate:isopentenyl-diphosphate geranyltrans-transferase (rxn01466): Isopentenyldiphosphate + Geranyldiphosphate => PPi + Farnesyldiphosphate. EC 2.5.1.10
8. trans,trans-Farnesyl-diphosphate:isopentenyl-diphosphate farnesyltranstransferase (rxn01486): Isopentenyldiphosphate + Farnesyldiphosphate => PPi + Geranylgeranyl diphosphate. EC 2.5.1.29
9. 2-Phospho-4-(cytidine 5'-diphospho)-2-C-methyl-D-erythritol CMP-lyase (cyclizing) (rxn03910): CMP + 2-C-methyl-D-erythritol2-4-cyclodiphosphate => 2-phospho-4--cytidine5-diphospho-2-C-methyl-D-erythritol. EC 4.6.1.12
10. isopentenyl-diphosphate:NAD(P)+ oxidoreductase (rxn04113): NADPH + H+ + 1-Hydroxy-2-methyl-2-butenyl 4-diphosphate => H2O + NADP + Isopentenyldiphosphate. EC 1.17.1.2
11. (E)-4-hydroxy-3-methylbut-2-en-1-yl diphosphate reductase (rxn19954): H2O + Isopentenyldiphosphate + NAD-P-OR-NOP <=> H+ + 1-Hydroxy-2-methyl-2-butenyl 4-diphosphate + NADH-P-OR-NOP. EC 1.17.1.2
12. dimethyallyl diphosphate:NADP+ oxidoreductase (rxn04996): NADPH + H+ + 1-Hydroxy-2-methyl-2-butenyl 4-diphosphate => H2O + NADP + DMAPP. EC 1.17.1.2
13. (E)-4-hydroxy-3-methylbut-2-en-1-yl diphosphate reductase (rxn26478): H2O + DMAPP + NAD-P-OR-NOP <=> H+ + 1-Hydroxy-2-methyl-2-butenyl 4-diphosphate + NADH-P-OR-NOP. EC 1.17.1.2
14. R08210 (rxn08352): NADH + H+ + 1-Hydroxy-2-methyl-2-butenyl 4-diphosphate => H2O + NAD + DMAPP. EC 1.17.1.2
15. unnamed reaction (rxn46587): H2O + DMAPP + 2 Oxidized-ferredoxins <=> 2 H+ + 1-Hydroxy-2-methyl-2-butenyl 4-diphosphate + 2 Reduced-ferredoxins
16. isopentenyl-diphosphate:NAD+ oxidoreductase (rxn08756): NADH + H+ + 1-Hydroxy-2-methyl-2-butenyl 4-diphosphate => H2O + NAD + Isopentenyldiphosphate. EC 1.17.1.2
17. unnamed reaction (rxn41546): H2O + Isopentenyldiphosphate + 2 Oxidized-ferredoxins <=> 2 H+ + 1-Hydroxy-2-methyl-2-butenyl 4-diphosphate + 2 Reduced-ferredoxins. EC 1.17.7.4
18. unnamed reaction (rxn43581): H2O + 1-Hydroxy-2-methyl-2-butenyl 4-diphosphate + Oxidized-flavodoxins <=> H+ + 2-C-methyl-D-erythritol2-4-cyclodiphosphate + Reduced-flavodoxins. EC 1.17.7.3

Classes: Geranylgeranyl Diphosphate Biosynthesis; Polyprenyl Biosynthesis; Diterpenoid Biosynthesis; Cofactor, Prosthetic Group, Electron Carrier, and Vitamin Biosynthesis; Terpenoid Biosynthesis; Secondary Metabolite Biosynthesis

Contained in: taxadiene biosynthesis (engineered)

Contains: geranyl diphosphate biosynthesis; geranylgeranyl diphosphate biosynthesis; methylerythritol phosphate pathway I; trans, trans-farnesyl diphosphate biosynthesis